TRN1 (SGD:S000006680)
Organism: Saccharomyces cerevisiae S288C
Type: Gene Ontology causal activity model

Annotated activities:
- TRN1 acts in translational elongation [curator inference: PMID 9023104]
- TRN1 has triplet codon-amino acid adaptor activity [match to sequence model: PMID 9023104]
Other statements:
- TRN1 (located in cytosol) [curator inference: PMID 9023104]